Organism: Loris tardigradus (Slender loris)

Member: N-acetyllactosaminide alpha-1,3-galactosyltransferase, gene GGTA1, UniProt A1YGR6, EC 2.4.1.87
  a beta-D-galactosyl-(1->4)-N-acetyl-beta-D-glucosaminyl derivative + UDP-alpha-D-galactose = an alpha-D-galactosyl-(1->3)-beta-D-galactosyl-(1->4)-N-acetyl-beta-D-glucosaminyl derivative + UDP + H(+) [RHEA:13013]
  Cofactors: Mn(2+)
  Location: Golgi apparatus, Golgi stack membrane; Single-pass type II membrane protein
  Function: Synthesizes the galactose-alpha(1,3)-galactose group by catalyzing the transfer of a galactose residue, with an alpha-1,3 linkage, on terminal lactosaminide (Gal-beta-1,4-GlcNAc-R) disaccharide borne by a glycoprotein or a glycolipid. Preferentially glycosylates proteins, can synthesize galactose-alpha(1,3)-galactose on glycoproteins but cannot synthesize the glycolipid called isogloboside 3 (iGb3) (By similarity).
  Evidence for the pathway: by similarity

Pathway: protein glycosylation (protein modification) in Loris tardigradus (Slender loris).
